Regulon: Zur regulon
Species: Staphylococcus aureus subsp. aureus N315
Database: RegPrecise 3
Biological process: Zinc homeostasis
Effector: Zinc ion, (Zn2+)
Regulator family: FUR
Regulator locus tag: SA1383
Regulog: Zur - Staphylococcaceae
Regulator type: Transcription factor
Regulation mode: repressor
Size: 12 genes in 8 operons
Method: comparative genomics reconstruction; positions are relative to the first gene's start codon

Regulated operons:
- SA2203. Site: TAAATAGTAATGATTACGTTTTA at -126 (score 6.9). Genes: SA2203: putative MFS family major facilitator transporter.
- SA0806. Site: TAAATCGTAACGATTACGCTTTA at -42 (score 6.4). Genes: SA0806: hypothetical protein.
- rpsN2. Site: TAAATCGTAATAATTACGATTTG at -45 (score 7.1). Genes: rpsN2 (SA1171): 30S ribosomal protein S14.
- rpmG2. Site: TAAATCGTAAAGATTCCTAACAA at -38 (score 5.4). Genes: rpmG2 (SAS042): 50S ribosomal protein L33.
- znuC-znuB-zur. Site: TGAGTCGTAAACATTACTGTTTA at -69 (score 5.5). Genes: znuC (SA1385): Zinc ABC transporter, ATP-binding protein ZnuC; znuB (SA1384): Zinc ABC transporter, inner membrane permease protein ZnuB; zur (SA1383): Zinc homeostasis transcriptional regulator Zur, Fur family.
- zinT. Site: TAAAACGTAAAGATTACTATTTA at -34 (score 6.6). Genes: zinT (SA2194): Candidate zinc-binding lipoprotein ZinT.
- yciC. Site: TAAAACGGAATTATTCCTATTTA at -50 (score 6.4). Genes: yciC (SA0410): Putative metal chaperone, involved in Zn homeostasis, GTPase of COG0523 family.
- SA2370-SA2369-SA2368. Site: TAAATCGTAATTATTACGATTTA at -69 (score 7.4). Genes: SA2370: hypothetical protein; SA2369: hypothetical protein; SA2368: hypothetical protein.
